Cetuximab sarotalocan (USAN/INN)
KEGG drug D11803

## Properties
- Type: Antibody-drug conjugate

## Efficacy
- Antineoplastic

## Targets
- EGFR

## Pathways of the targets
- MAPK signaling pathway (hsa04010)
- ErbB signaling pathway (hsa04012)
- Pathways in cancer (hsa05200)

## Classification
- Target-based classification of drugs > Protein kinases > Receptor tyrosine kinases (RTK) > EGFR family > EGFR

## Comment
- Antibody-photosensitizer conjugate

## Cross-references
- CAS: 2166339-33-7
- PubChem: 405226669
